Organism: Pseudomonas aeruginosa PAO1
Location: Cytoplasm (Probable)
General function: Translation, ribosomal structure and biogenesis
Specific function: Specifically methylates the uridine in position 2552 of 23S rRNA at the 2'-O position of the ribose in the fully assembled 50S ribosomal subunit

Metabolites:
S-Adenosylhomocysteine

Gene Ontology:
Function: binding; catalytic activity; methyltransferase activity; nucleic acid binding; RNA methyltransferase activity; rRNA (uridine) methyltransferase activity; rRNA methyltransferase activity; transferase activity; transferase activity, transferring one-carbon groups
Process: cellular macromolecule metabolic process; cellular metabolic process; macromolecule metabolic process; metabolic process; methylation; ncRNA metabolic process; one-carbon metabolic process; RNA metabolic process; rRNA metabolic process; rRNA methylation; rRNA modification; rRNA processing

Protein: Ribosomal RNA large subunit methyltransferase E (rlmE, PA4752); also called 23S rRNA Um2252 methyltransferase, Cell division protein ftsJ, rRNA (uridine-2'-O-)-methyltransferase